Hydrogen sulfide biosynthesis in Carboxydothermus hydrogenoformans (strain ATCC BAA-161 / DSM 6008 / Z-2901)

Class: Sulfur metabolism

Sub-pathway: sulfite from sulfate
Step 1 of 3: Sulfate adenylyltransferase, gene sat (CHY_2689), UniProt Q3A8R0, EC 2.7.7.4
  sulfate + ATP + H(+) = adenosine 5'-phosphosulfate + diphosphate [RHEA:18133]
  Evidence for the pathway: by sequence model
